Type: protein
Organism: Homo sapiens

Curated causal relations that act on it:
- CRX (Cone-rod homeobox protein) increases the expression of [this protein] by transcriptional regulation (indirect).
  Evidence (PMID 10354480; Homo sapiens): OTX2, as well as CRX, a homeodomain protein very similar to OTX2, activates the human IRBP promoter in co-transfection experiments.
- OTX2 (Homeobox protein OTX2) increases the expression of [this protein] by transcriptional regulation (indirect).
  Evidence (PMID 10354480; Homo sapiens): OTX2, as well as CRX, a homeodomain protein very similar to OTX2, activates the human IRBP promoter in co-transfection experiments.
- CRX (Cone-rod homeobox protein) represses the expression of [this protein] by transcriptional regulation (indirect).
  Evidence (PMID 15277472; Homo sapiens, HEK-293 cell): KLF15 repressed transactivation of rhodopsin and IRBP promoters alone and in combination with the transcriptional activators Crx and/or Nrl.
- KLF15 (Krueppel-like factor 15) represses the expression of [this protein] by transcriptional regulation (indirect).
  Evidence (PMID 15277472; Homo sapiens, HEK-293 cell): KLF15 repressed transactivation of rhodopsin and IRBP promoters alone and in combination with the transcriptional activators Crx and/or Nrl.
- NRL (Neural retina-specific leucine zipper protein) represses the expression of [this protein] by transcriptional regulation (indirect).
  Evidence (PMID 15277472; Homo sapiens, HEK-293 cell): KLF15 repressed transactivation of rhodopsin and IRBP promoters alone and in combination with the transcriptional activators Crx and/or Nrl.
- ZNF239 (Zinc finger protein 239) represses the expression of [this protein] by transcriptional regulation (indirect).
  Evidence (PMID 12409453; Homo sapiens): We have demonstrated that MOK2 can bind to the 8 bp present in the IRBP promoter and repress transcription from this promoter by competing with the CRX activator for DNA binding.

Regulated entity: RBP3
Identifier: P10745
Protein name: Retinol-binding protein 3